RHEA:79387: L-lysyl-L-alpha-amino acid(out) = L-lysyl-L-alpha-amino acid(in)

Left side:
- L-lysyl-L-alpha-amino acid [L-lysyl-L-α-amino acid(1+)] (outside): CHEBI:229965; formula C8H17N3O3R, charge 1; SMILES *[C@H](NC(=O)[C@@H]([NH3+])CCCC[NH3+])C(=O)[O-]
Right side:
- L-lysyl-L-alpha-amino acid [L-lysyl-L-α-amino acid(1+)] (inside): CHEBI:229965; formula C8H17N3O3R, charge 1; SMILES *[C@H](NC(=O)[C@@H]([NH3+])CCCC[NH3+])C(=O)[O-]
Reaction SMILES (left to right): *[C@H](NC(=O)[C@@H]([NH3+])CCCC[NH3+])C(=O)[O-]>>*[C@H](NC(=O)[C@@H]([NH3+])CCCC[NH3+])C(=O)[O-]
Status: approved, transport across a membrane, chemically balanced.
General form of 3 reaction(s):
- L-lysyl-L-alanine(out) = L-lysyl-L-alanine(in) (RHEA:79399)
- L-lysyl-L-lysine(out) = L-lysyl-L-lysine(in) (RHEA:79403)
- L-lysyl-glycine(out) = L-lysyl-glycine(in) (RHEA:79407)

Enzymes curated in Swiss-Prot (6 proteins, 6 organisms):
- Homo sapiens (Human): MFSD1, Lysosomal dipeptide transporter MFSD1 (Q9H3U5; experimental; PMID:38507452)
- Bos taurus (Bovine): MFSD1, Lysosomal dipeptide transporter MFSD1 (Q1JQC1; by similarity)
- Danio rerio (Zebrafish) (Brachydanio rerio): mfsd1, Lysosomal dipeptide transporter MFSD1 (Q32LQ6; by similarity)
- Gallus gallus (Chicken): MFSD1, Lysosomal dipeptide transporter MFSD1 (Q5ZIT9; by similarity)
- Mus musculus (Mouse): Mfsd1, Lysosomal dipeptide transporter MFSD1 (Q9DC37; by similarity)
- Pongo abelii (Sumatran orangutan) (Pongo pygmaeus abelii): MFSD1, Lysosomal dipeptide transporter MFSD1 (Q5R8G5; by similarity)

Literature: PMID:38507452
